CAPN1: innate immunity interactions
Curated in InnateDB. Organism: Homo sapiens.

CAPN1 interacts with STAT3 (physical association). pull down, epithelial cell, embryonic kidney cell line, PMID 21988832; affinity chromatography technology, PMID 21988832
Cleavage reaction involving CAPN1 and ATG5 (cleavage reaction; CAPN1 as enzyme, ATG5 as enzyme target). protease assay, PMID 16998475
Cleavage reaction involving CAPN1 and PTPN1 (cleavage; CAPN1 as enzyme, PTPN1 as enzyme target). protease assay, T cell, T-lymphocyte cell line, PMID 12857726